Pentose and glucuronate interconversions

ModelSEED model template for microbial. Each reaction is followed by the functional roles that bring it into a model.

H2O + 2 NAD + UDP-glucose <=> 2 NADH + 3 H+ + UDPglucuronate (rxn00211; conditional)
  requires: UDP-glucose dehydrogenase (EC 1.1.1.22) OR UDP-glucose 6-dehydrogenase (EC 1.1.1.22)
UDPglucuronate + ROH <=> UDP + H+ + Glucuronide (rxn14014; conditional)
H2O + Glucuronide <=> Alcohol + Glucuronate (rxn06005; conditional)
ATP + Glucuronate <=> ADP + H+ + 1-Phospho-alpha-D-glucuronate (rxn01076; conditional)
UTP + H+ + 1-Phospho-alpha-D-glucuronate <=> PPi + UDPglucuronate (rxn01005; conditional)
UTP + H+ + Glucose-1-phosphate <=> PPi + UDP-glucose (rxn00213; conditional)
  requires: UTP--glucose-1-phosphate uridylyltransferase (EC 2.7.7.9)
NADP + Xylitol <=> NADPH + H+ + Xylose (rxn01043; conditional)
  requires: aldehyde reductase (EC 1.1.1.21)
NAD + Xylose <=> NADH + H+ + D-Xylonolactone (rxn01041; conditional)
  requires: D-xylose 1-dehydrogenase (EC 1.1.1.175) OR aldose 1-dehydrogenase (EC 1.1.1.121)
H2O + D-Xylonolactone => H+ + D-Xylonate (rxn01751; conditional)
  requires: Xylonolactonase (EC 3.1.1.68)
D-Xylonate => H2O + 2-Dehydro-3-deoxy-D-pentonate (rxn01753; conditional)
  requires: Xylonate dehydratase (EC 4.2.1.82) OR xylonate dehydratase (EC 4.2.1.82)
2-Dehydro-3-deoxy-D-pentonate <=> Pyruvate + Glycolaldehyde (rxn01306; conditional)
  requires: 2-dehydro-3-deoxy-D-pentonate aldolase (EC 4.1.2.28)
L-Xylulose 1-phosphate <=> Glycerone-phosphate + Glycolaldehyde (rxn01308; conditional)
NADP + Gulonate <=> NADPH + H+ + Glucuronate (rxn01079; conditional)
  requires: glucuronate reductase (EC 1.1.1.19)
Glucuronate <=> D-Fructuronate (rxn01080; conditional)
  requires: Uronate isomerase (EC 5.3.1.12)
NAD + D-Mannonate <=> NADH + H+ + D-Fructuronate (rxn01775; conditional)
  requires: D-mannonate oxidoreductase (EC 1.1.1.57) OR fructuronate reductase (EC 1.1.1.57)
beta-D-Glucuronic acid <=> D-Fructuronate (rxn15213; gapfilling)
NAD + Ribitol 5-phosphate <=> NADH + H+ + D-Ribulose5-phosphate (rxn01112; conditional)
  requires: ribitol-5-phosphate 2-dehydrogenase (EC 1.1.1.137)
D-Ribulose5-phosphate <=> D-Xylulose5-phosphate (rxn01116; conditional)
  requires: Ribulose-phosphate 3-epimerase (EC 5.1.3.1)
ATP + D-Lyxulose <=> ADP + H+ + D-Xylulose5-phosphate (rxn01199; conditional)
  requires: Xylulose kinase (EC 2.7.1.17)
L-ribulose-5-phosphate <=> D-Xylulose5-phosphate (rxn04082; conditional)
  requires: L-ribulose-5-phosphate 4-epimerase (EC 5.1.3.4)
NADP + Ribitol 5-phosphate <=> NADPH + H+ + D-Ribulose5-phosphate (rxn01113; conditional)
  requires: ribitol-5-phosphate 2-dehydrogenase (EC 1.1.1.137)
ATP + D-Ribulose <=> ADP + H+ + D-Ribulose5-phosphate (rxn01114; conditional)
  requires: Ribulokinase (EC 2.7.1.16) OR D-ribulokinase (EC 2.7.1.47)
ATP + alpha-D-Ribulose => ADP + H+ + D-Ribulose5-phosphate (rxn15219; gapfilling)
D-Altronate => H2O + 2-keto-3-deoxygluconate (rxn01122; conditional)
  requires: Altronate hydrolase (EC 4.2.1.7)
NAD + 2-keto-3-deoxygluconate <=> NADH + H+ + 2,5-Diketo-3-deoxy-D-gluconate (rxn01124; conditional)
  requires: 2-deoxy-D-gluconate 3-dehydrogenase (EC 1.1.1.125) OR 2-dehydro-3-deoxy-D-gluconate 5-dehydrogenase (EC 1.1.1.127)
5-Dehydro-4-deoxy-D-glucuronate <=> 2,5-Diketo-3-deoxy-D-gluconate (rxn03043; conditional)
NAD + L-Lyxitol <=> NADH + H+ + L-Arabinose (rxn01290; conditional)
  requires: aldehyde reductase (EC 1.1.1.21)
L-Arabinose <=> L-Ribulose (rxn01292; conditional)
  requires: L-arabinose isomerase (EC 5.3.1.4)
ATP + L-Ribulose <=> ADP + H+ + L-ribulose-5-phosphate (rxn01763; conditional)
  requires: Ribulokinase (EC 2.7.1.16)
L-ribulose-5-phosphate <=> L-Xylulose 5-phosphate (rxn02321; conditional)
  requires: L-ribulose-5-phosphate 3-epimerase UlaE (EC 5.1.3.22) (L-ascorbate utilization protein E)
ATP + L-Lyxulose <=> ADP + H+ + L-Xylulose 5-phosphate (rxn01389; conditional)
  requires: L-xylulokinase (EC 2.7.1.53)
NADP + L-Lyxitol <=> NADPH + H+ + L-Arabinose (rxn01291; conditional)
  requires: oxidoreductase of aldo/keto reductase family, subgroup 1 OR aldehyde reductase (EC 1.1.1.21)
2 Cytochrome c3+ + Ribitol <=> 2 Cytochrome c2+ + D-Ribulose (rxn01382; conditional)
  requires: mannitol dehydrogenase (cytochrome) (EC 1.1.2.2)
NAD + Ribitol <=> NADH + H+ + D-Ribulose (rxn01383; conditional)
  requires: Ribitol 2-dehydrogenase (EC 1.1.1.56) OR ribitol 2-dehydrogenase (EC 1.1.1.56)
NAD + D-Lyxitol <=> NADH + H+ + D-Ribulose (rxn04932; conditional)
  requires: D-arabinitol 2-dehydrogenase (EC 1.1.1.250)
NADP + D-Lyxitol <=> NADPH + H+ + D-Ribulose (rxn04942; conditional)
  requires: D-arabinitol dehydrogenase (NADP+) (EC 1.1.1.287)
NAD + Xylitol <=> NADH + H+ + D-Lyxulose (rxn01385; conditional)
  requires: Xylitol dehydrogenase (EC 1.1.1.9) OR D-xylulose reductase (EC 1.1.1.9)
D-Lyxulose <=> D-Lyxose (rxn01386; conditional)
  requires: D-lyxose ketol-isomerase (EC 5.3.1.15)
NAD + L-Lyxitol <=> NADH + H+ + L-Lyxulose (rxn01391; conditional)
  requires: L-arabinitol 4-dehydrogenase (EC 1.1.1.12)
ATP + L-Lyxulose <=> ADP + H+ + L-Xylulose 1-phosphate (rxn01390; conditional)
  requires: Rhamnulokinase (EC 2.7.1.5)
NADP + Xylitol <=> NADPH + H+ + L-Lyxulose (rxn01392; conditional)
  requires: L-xylulose reductase (EC 1.1.1.10)
L-Lyxulose <=> L-Lyxose (rxn01394; conditional)
NAD + L-Lyxitol <=> NADH + H+ + L-Ribulose (rxn01764; conditional)
  requires: L-arabinitol 2-dehydrogenase (EC 1.1.1.13)
beta-L-Arabinose <=> L-Ribulose (rxn15244; gapfilling)
alpha-L-Arabinose <=> L-Ribulose (rxn15245; gapfilling)
NAD + D-Altronate <=> NADH + H+ + D-Tagaturonate (rxn01857; conditional)
  requires: Altronate oxidoreductase (EC 1.1.1.58) OR tagaturonate reductase (EC 1.1.1.58)
D-Galacturonate <=> D-Tagaturonate (rxn01457; conditional)
  requires: Uronate isomerase (EC 5.3.1.12)
galacturonate <=> D-Tagaturonate (rxn15293; gapfilling)
NAD + Gulonate <=> NADH + H+ + 3-Dehydro-L-gulonate (rxn01913; conditional)
  requires: L-gulonate 3-dehydrogenase (EC 1.1.1.45)
H+ + 3-Dehydro-L-gulonate <=> CO2 + L-Lyxulose (rxn01393; conditional)
NAD + Xylitol <=> NADH + H+ + L-Lyxulose (rxn04064; conditional)
  requires: D-iditol 2-dehydrogenase (EC 1.1.1.15)
CTP + H+ + Ribitol 5-phosphate <=> PPi + CDP-ribitol (rxn02089; conditional)
4-(4-Deoxy-alpha-D-gluc-4-enuronosyl)-D-galacturonate <=> 2 5-Dehydro-4-deoxy-D-glucuronate (rxn03042; conditional)
  requires: oligogalacturonide lyase (EC 4.2.2.6)
NAD + D-Lyxitol <=> NADH + H+ + D-Lyxulose (rxn03883; conditional)
  requires: D-arabinitol 4-dehydrogenase (EC 1.1.1.11)
D-Lyxulose <=> alpha-D-Lyxose (rxn15277; gapfilling)
D-Mannonate => H2O + 2-keto-3-deoxygluconate (rxn03885; conditional)
  requires: Mannonate dehydratase (EC 4.2.1.8)
NADP + D-Lyxitol <=> NADPH + H+ + D-Lyxulose (rxn04941; conditional)
  requires: D-arabinitol dehydrogenase (NADP+) (EC 1.1.1.287)
Xylose <=> D-Lyxulose (rxn01044; conditional)
  requires: Xylose isomerase (EC 5.3.1.5)
alpha-D-Xylose <=> D-Lyxulose (rxn15191; conditional)
  requires: Xylose isomerase (EC 5.3.1.5)
beta-D-Xylose <=> D-Lyxulose (rxn15192; conditional)
  requires: Xylose isomerase (EC 5.3.1.5)
H2O + Digalacturonate <=> 2 D-Galacturonate (rxn05122; conditional)
NADH + H+ + D-Galacturonate <=> NAD + L-Galactonate (rxn21751; gapfilling)
NADP + L-Galactonate <=> NADPH + H+ + D-Galacturonate (rxn07491; gapfilling)
NADP + Xylitol <=> NADPH + H+ + alpha-D-Xylose (rxn15189; gapfilling)
NAD + alpha-D-Xylose <=> NADH + H+ + D-Xylonolactone (rxn15185; gapfilling)
NADP + Xylose <=> NADPH + H+ + D-Xylonolactone (rxn01042; conditional)
  requires: D-xylose 1-dehydrogenase (NADP+) (EC 1.1.1.179)
NAD + beta-D-Xylose <=> NADH + H+ + D-Xylonolactone (rxn15186; gapfilling)
NADP + alpha-D-Xylose <=> NADPH + H+ + D-Xylonolactone (rxn15187; gapfilling)
NADP + beta-D-Xylose <=> NADPH + H+ + D-Xylonolactone (rxn15188; gapfilling)
NADP + Xylitol <=> NADPH + H+ + beta-D-Xylose (rxn15190; gapfilling)
NAD + Xylitol <=> NADH + H+ + beta-D-Xylose (rxn16321; gapfilling)
NADP + Gulonate <=> NADPH + H+ + beta-D-Glucuronic acid (rxn15212; gapfilling)
ATP + beta-D-Glucuronic acid => ADP + H+ + 1-Phospho-alpha-D-glucuronate (rxn15209; gapfilling)
NAD + L-Lyxitol <=> NADH + H+ + beta-L-Arabinose (rxn15238; gapfilling)
NADP + L-Lyxitol <=> NADPH + H+ + beta-L-Arabinose (rxn15240; gapfilling)
NAD + L-Lyxitol <=> NADH + H+ + alpha-L-Arabinose (rxn15239; gapfilling)
NADP + L-Lyxitol <=> NADPH + H+ + alpha-L-Arabinose (rxn15241; gapfilling)
2 Cytochrome c3+ + Ribitol <=> 2 Cytochrome c2+ + alpha-D-Ribulose (rxn15275; gapfilling)
NAD + Ribitol <=> NADH + H+ + alpha-D-Ribulose (rxn15276; gapfilling)
NAD + D-Lyxitol <=> NADH + H+ + alpha-D-Ribulose (rxn15657; gapfilling)
NADP + D-Lyxitol <=> NADPH + H+ + alpha-D-Ribulose (rxn15661; gapfilling)
H2O => galacturonate (rxn15292; gapfilling)
H2O + Digalacturonate => 2 galacturonate (rxn15677; conditional)
NADP + L-Galactonate <=> NADPH + H+ + galacturonate (rxn15697; gapfilling)
NAD + Xylitol <=> NADH + H+ + Xylose (rxn16319; conditional)
  requires: D-xylose reductase (EC 1.1.1.307)
NAD + Xylitol <=> NADH + H+ + alpha-D-Xylose (rxn16320; gapfilling)
H2O + NADP + 2,5-Dioxopentanoate => NADPH + 2-Oxoglutarate + 2 H+ (rxn00196; conditional)
  requires: 2-ketoglutaric semialdehyde dehydrogenase (EC 1.2.1.26) OR Ketoglutarate semialdehyde dehydrogenase (EC 1.2.1.26)
NAD + 3-Dehydro-L-gulonate <=> NADH + H+ + 2,3-Dioxo-L-gulonate (rxn01911; conditional)
  requires: 3-dehydro-L-gulonate 2-dehydrogenase (EC 1.1.1.130)
H2O + 2,3-Dioxo-L-gulonate <=> CO2 + L-Xylonate (rxn03111; conditional)
NADP + 3-Dehydro-L-gulonate <=> NADPH + H+ + 2,3-Dioxo-L-gulonate (rxn01912; conditional)
  requires: 3-dehydro-L-gulonate 2-dehydrogenase (EC 1.1.1.130)
H2O + 2,3-Dioxo-L-gulonate <=> CO2 + L-Lyxonate (rxn03274; conditional)
H+ + 3-keto-L-gulonate-6-phosphate => CO2 + L-Xylulose 5-phosphate (rxn04928; conditional)
  requires: 3-keto-L-gulonate-6-phosphate decarboxylase UlaD (EC 4.1.1.85) (L-ascorbate utilization protein D)
ATP + 3-Dehydro-L-gulonate <=> ADP + H+ + 3-keto-L-gulonate-6-phosphate (rxn04930; conditional)
  requires: L-xylulokinase (EC 2.7.1.53)
NADPH + H+ + L-Glycerose <=> NADP + Glycerol (rxn09954; gapfilling)
H2O + Glucuronide => Alcohol + beta-D-Glucuronic acid (rxn15210; gapfilling)
2-Dehydro-3-deoxy-D-pentonate => H2O + 2,5-Dioxopentanoate (rxn16048; conditional)
L-Galactonate => H2O + 2-keto-3-deoxy-L-galactonate (rxn21749; gapfilling)
2-keto-3-deoxy-L-galactonate <=> Pyruvate + L-Glycerose (rxn21750; gapfilling)